Cell cycle map: INK4 module
Atlas of Cancer Signalling Network. Organism: Homo sapiens.

INK4 module Located in the cytoplasm, the INK4 family inhibitors sequester CDK4 and CDK6, and prevent the association of the kinase with its cyclin partner, and by extension the phosphorylation and inhibition of RB by the CDK complexes. SERTAD1 can counteract the inhibition of p16INK4a by binding to the complex (PMID:11960696).

Interactions:
1. CDK6 [Cytosol] + p16INK4a [Cytosol] => CDK6/p16INK4a (CDK6:p16INK4a) [Cytosol] (association; sequestration of CDK6 to prevent its association with Cyclins D and RB phosphorylation; PMID 11960696, 8078588, 8741839, 8001816, 8259215)
2. CDK6 [Cytosol] + p15INK4b [Cytosol] => CDK6/CDKN2B (p15INK4b:CDK6) [Cytosol] (association; PMID 8078588, 8741839, 8001816, 8259215)
3. CDK4 [Cytosol] + p16INK4a [Cytosol] => CDK4/p16INK4a (p16INK4a:CDK4) [Cytosol] (association; inhibited by SERTAD1 [Cytosol]; sequestration of CDK4 to prevent its association with Cyclins D and RB phosphorylation.; PMID 11960696, 8078588, 8741839, 8001816, 8259215)
4. p16INK4a [Cytosol] + CDK4 [Cytosol] => CDK4/p16INK4a (p16INK4a:CDK4) [Cytosol] (association; inhibited by SERTAD1 [Cytosol]; PMID 8078588, 8741839, 8001816, 8259215)
5. CDK4 [Cytosol] + p15INK4b [Cytosol] => CDK4/CDKN2B (CDK4:p15INK4b) [Cytosol] (association; PMID 8078588, 8741839, 8001816, 8259215)

Genes: CDKN2A, CDK4, CDKN2B, CDK6, SERTAD1